MNXR143724: reaction in the MetaNetX namespace

Reaction: N(omega)-hydroxy-L-arginine = L-arginine
Not balanced or not checked.
Compounds:
- N(omega)-hydroxy-L-arginine (MNXM1371096; chebi:60107), C6H15N4O3, charge 1, SMILES [NH2+]=C(NO)NCCC[C@H]([NH3+])C(=O)[O-]
- L-arginine (MNXM739527; chebi:32682), C6H15N4O2, charge 1, SMILES NC(=[NH2+])NCCC[C@H]([NH3+])C(=O)[O-]

The same reaction in each source database:
- KEGG R11033: L-Arginine <=> N(omega)-Hydroxyarginine
